6-deoxo-28-norteasterone + reduced [NADPH--hemoprotein reductase] + O2 = 6alpha-hydroxy-28-norteasterone + oxidized [NADPH--hemoprotein reductase] + H2O + H(+)
Rhea reaction RHEA:70115

Left side:
- 6-deoxo-28-norteasterone: CHEBI:188985; formula C27H48O3, charge 0; SMILES CC(C)C[C@@H](O)[C@H](O)[C@@H](C)[C@H]1CC[C@H]2[C@@H]3CC[C@H]4C[C@@H](O)CC[C@]4(C)[C@H]3CC[C@]12C
- reduced [NADPH--hemoprotein reductase]: GENERIC:11964; reactive part FMNH2 (CHEBI:57618)
- O2 [dioxygen]: CHEBI:15379; formula O2, charge 0; SMILES O=O
Right side:
- 6alpha-hydroxy-28-norteasterone [6α-hydroxy-28-norteasterone]: CHEBI:188987; formula C27H48O4, charge 0; SMILES CC(C)C[C@@H](O)[C@H](O)[C@@H](C)[C@H]1CC[C@H]2[C@@H]3C[C@H](O)[C@H]4C[C@@H](O)CC[C@]4(C)[C@H]3CC[C@]12C
- oxidized [NADPH--hemoprotein reductase]: GENERIC:11965; reactive part FMN (CHEBI:58210)
- H2O [water]: CHEBI:15377; formula H2O, charge 0; SMILES O
- H(+) [hydron]: CHEBI:15378; formula H, charge 1; SMILES [H+]
Reaction SMILES (left to right): [H][C@@]12CC[C@]3([H])[C@]([H])(CC[C@@]4(C)[C@@]3([H])CC[C@]4([H])[C@H](C)[C@@H](O)[C@H](O)CC(C)C)[C@@]1(C)CC[C@H](O)C2.CC1=C(C)C=C2C(=C1)NC1=C(NC(=O)NC1=O)N2C[C@H](O)[C@H](O)[C@H](O)COP(=O)([O-])[O-].O=O>>[H][C@@]12C[C@H](O)[C@@]3([H])C[C@@H](O)CC[C@]3(C)[C@@]1([H])CC[C@@]1(C)[C@@]2([H])CC[C@]1([H])[C@H](C)[C@@H](O)[C@H](O)CC(C)C.CC1=C(C)C=C2C(=C1)/N=C1/C(=O)[N-]C(=O)N=C1N2C[C@H](O)[C@H](O)[C@H](O)COP(=O)([O-])[O-].[H]O[H].[H+]
Status: approved, chemically balanced.
Comment: RHEA:70115 part of RHEA:70111

Enzymes curated in Swiss-Prot (1 proteins, 1 organisms):
- Arabidopsis thaliana (Mouse-ear cress): CYP85A2, Cytochrome P450 85A2 (Q940V4; physiological direction left-to-right; experimental; PMID:11402205)

Literature: PMID:22170941
